Reaction: (9Z,12Z)-octadecadienoate (MNXM1108069) + a glycerolipid (MNXM55310) = Linoleoyl-[glycerolipid] (MNXM8846) + H2O (WATER)
Not balanced or not checked.
Compounds:
- (9Z,12Z)-octadecadienoate (MNXM1108069; chebi:30245), C18H31O2, charge -1, SMILES CCCCC/C=C\C/C=C\CCCCCCCC(=O)[O-]
- a glycerolipid (MNXM55310; metacycM:Glycerolipids), H4*, charge 0, SMILES [H][*]([H])([H])[H]
- Linoleoyl-[glycerolipid] (MNXM8846; keggC:C21529), C18H31O*, charge 0, SMILES [*]C(=O)CCCCCCC/C=C\C/C=C\CCCCC
- H2O (WATER; mnx:WATER), H2O, charge 0, SMILES [H]O[H]

The same reaction in each source database:
- MetaCyc: a [glycerolipid]-linoleate + H2O => linoleate + a glycerolipid + H+

Names: phospholipase A2
EC numbers: 3.1.1.4 (phospholipase A2)
Source identifiers: MetaCyc RXN-23519
MetaNetX MNXR200100
